RPL41: innate immunity interactions
Curated in InnateDB. Organism: Homo sapiens.

APP physically associates with RPL41 (physical association). protein array, PMID 21832049